Type: synthetic organic

Targets:
- cyclin dependent kinase 19 [CDK19] (inhibitor, inhibition; pIC50 8.0; human; PMID 28422713)
- cyclin dependent kinase 8 [CDK8] (inhibitor, inhibition; pKd 8.5; human; PMID 28422713)
- cyclin dependent kinase 8 [CDK8] (inhibitor, inhibition; pIC50 8.4; human; PMID 28422713)

Ligand: romaciclib